Protein: SHOC2 (SHOC2 leucine rich repeat scaffold protein)
Species: Homo sapiens
Database: PhosphoSitePlus regulatory sites
Protein type: Adaptor/scaffold; Protein phosphatase, regulatory subunit
UniProt: Q9UQ13

Modified sites with a known effect (3):
- T71 phosphorylation: VAFSVDNtIKRPNPA | function: protein degradation; ubiquitination | process: cell growth, inhibited; cell motility, inhibited | PMID 29383184
- S297 phosphorylation: GLRYNRLsAIPRSLA | domain LRR_8 | function: protein degradation; ubiquitination | process: cell growth, inhibited; cell motility, inhibited | PMID 29383184
- T507 phosphorylation: GLGENLLtHLPEEIG | domain LRR_8 | function: protein degradation; molecular association, regulation; ubiquitination; phosphorylation; enzymatic activity, induced | process: cell growth, inhibited; apoptosis, induced; autophagy, inhibited; signaling pathway regulation | protein binding: FBXW7 (induced); Raptor (disrupted); ERas (disrupted) | note: disrupts binding to Raptor further inducing Raptor binding to mTORC1, induces S6K and 4E-BP1 phosphorylation through mTORC1 activation, inhibits Ras-MAPK signaling | PMID 30865892
